EC 1.3.8.2: 4,4'-diapophytoene desaturase (4,4'-diapolycopene-forming) (BRENDA) (part 2 of 2)

Li, B.; Ni, S.; Mao, F.; Chen, F.; Liu, Y.; Wei, H.; Chen, W.; Zhu, J.; Lan, L.; Li, J. Novel terminal biphenyl-based diapophytoene desaturases (CrtN) inhibitors as anti-MRSA/VISR/LRSA agents with reduced hERG activity (2018), J. Med. Chem., 61, 224-250 .
Organisms: Staphylococcus aureus, Staphylococcus aureus Newman
IC50: 0.000002 mM for (E)-3-([1,1'-biphenyl]-4-yl)-N-(benzofuran-3-ylmethyl)-N-methylprop-2-en-1-amine (pH 7.5, 37°C, recombinant His-tagged enzyme) [Staphylococcus aureus]; 0.0000025 mM for (E)-N-(benzofuran-3-ylmethyl)-3-(4-bromophenyl)-N-methylprop-2-en-1-amine (pH 7.5, 37°C, recombinant His-tagged enzyme) [Staphylococcus aureus]; 0.0000033 mM for (E)-N-((1H-indol-7-yl)methyl)-3-([1,1'-biphenyl]-4-yl)-N-methylprop-2-en-1-amine (pH 7.5, 37°C, recombinant His-tagged enzyme) [Staphylococcus aureus]; 0.0000049 mM for (E)-N-(benzofuran-3-ylmethyl)-3-(4-chlorophenyl)-N-methylprop-2-en-1-amine (pH 7.5, 37°C, recombinant His-tagged enzyme) [Staphylococcus aureus]; 0.0000062 mM for (E)-N-(benzofuran-3-ylmethyl)-3-(2,4-dichlorophenyl)-Nmethylprop-2-en-1-amine (pH 7.5, 37°C, recombinant His-tagged enzyme) [Staphylococcus aureus]; 0.0000064 mM for (E)-N-(benzofuran-3-ylmethyl)-3-(4-(difluoromethyl)phenyl)-N-methylprop-2-en-1-amine (pH 7.5, 37°C, recombinant His-tagged enzyme) [Staphylococcus aureus]; 0.0000064 mM for (E)-N-(benzofuran-3-ylmethyl)-N-methyl-3-(naphthalen-2-yl)prop-2-en-1-amine (pH 7.5, 37°C, recombinant His-tagged enzyme) [Staphylococcus aureus]; 0.0000092 mM for (E)-N-(benzofuran-3-ylmethyl)-3-(2-fluoro-4-(trifluoromethyl)phenyl)-N-methylprop-2-en-1-amine (pH 7.5, 37°C, recombinant His-tagged enzyme) [Staphylococcus aureus]; 0.0000095 mM for (E)-N-(benzofuran-3-ylmethyl)-N-methyl-3-(4-nitrophenyl)-prop-2-en-1-amine (pH 7.5, 37°C, recombinant His-tagged enzyme) [Staphylococcus aureus]; 0.0000095 mM for methyl (E)-4-(3-((benzofuran-3-ylmethyl)(methyl)amino)-prop-1-en-1-yl)benzoate (pH 7.5, 37°C, recombinant His-tagged enzyme) [Staphylococcus aureus]; 0.0000099 mM for (E)-N-(benzofuran-3-ylmethyl)-N-methyl-3-(p-tolyl)prop-2-en-1-amine (pH 7.5, 37°C, recombinant His-tagged enzyme) [Staphylococcus aureus]; 0.0000158 mM for (E)-N-(benzofuran-3-ylmethyl)-3-(4-bromophenyl)-N-methylprop-2-en-1-amine (pH 7.5, 37°C, recombinant His-tagged enzyme) [Staphylococcus aureus]; 0.0000194 mM for (2E,4E)-N-((1H-indol-7-yl)methyl)-5-([1,1'-biphenyl]-4-yl)-N-methylpenta-2,4-dien-1-amine (pH 7.5, 37°C, recombinant His-tagged enzyme) [Staphylococcus aureus]; 0.0000435 mM for (E)-N-((1H-indol-7-yl)methyl)-3-(4-(difluoromethyl)phenyl)-N-methylprop-2-en-1-amine (pH 7.5, 37°C, recombinant His-tagged enzyme) [Staphylococcus aureus]; 0.0000484 mM for (E)-N-((1H-indol-7-yl)methyl)-3-(2-fluoro-4-(trifluoromethyl)-phenyl)-N-methylprop-2-en-1-amine (pH 7.5, 37°C, recombinant His-tagged enzyme) [Staphylococcus aureus]; 0.0000648 mM for (E)-N-((1H-indol-7-yl)methyl)-3-(4-ethoxyphenyl)-N-methylprop-2-en-1-amine (pH 7.5, 37°C, recombinant His-tagged enzyme) [Staphylococcus aureus]; 0.0000731 mM for (E)-N-((1H-indol-7-yl)methyl)-3-(2-fluoro-4-methoxyphenyl)-N-methylprop-2-en-1-amine (pH 7.5, 37°C, recombinant His-tagged enzyme) [Staphylococcus aureus]; 0.0000741 mM for (E)-N-(benzofuran-3-ylmethyl)-3-(3-fluorophenyl)-N-methylprop-2-en-1-amine (pH 7.5, 37°C, recombinant His-tagged enzyme) [Staphylococcus aureus]; 0.0000741 mM for (E)-N-(benzofuran-3-ylmethyl)-3-(4-fluorophenyl)-N-methylprop-2-en-1-amine (pH 7.5, 37°C, recombinant His-tagged enzyme) [Staphylococcus aureus]; 0.0000801 mM for (E)-4-(3-((benzofuran-3-ylmethyl)(methyl)amino)prop-1-en-1-yl)benzonitrile (pH 7.5, 37°C, recombinant His-tagged enzyme) [Staphylococcus aureus]; 0.0000838 mM for (E)-N-((1H-indol-7-yl)methyl)-3-(4-bromophenyl)-N-methylprop-2-en-1-amine (pH 7.5, 37°C, recombinant His-tagged enzyme) [Staphylococcus aureus]; 0.0000864 mM for (E)-N-(benzofuran-3-ylmethyl)-3-(3-chlorophenyl)-N-methylprop-2-en-1-amine (pH 7.5, 37°C, recombinant His-tagged enzyme) [Staphylococcus aureus]; 0.0000878 mM for methyl (E)-4-(3-(((1H-indol-7-yl)methyl)(methyl)amino)prop-1-en-1-yl)benzoate (pH 7.5, 37°C, recombinant His-tagged enzyme) [Staphylococcus aureus]; 0.0000913 mM for (E)-N-(benzofuran-3-ylmethyl)-N-methyl-2-en-1-amine (pH 7.5, 37°C, recombinant His-tagged enzyme) [Staphylococcus aureus]; 0.0001018 mM for N-((1H-indol-7-yl)methyl)-3-([1,1'-biphenyl]-4-yl)-N-methylprop-2-yn-1-amine (pH 7.5, 37°C, recombinant His-tagged enzyme) [Staphylococcus aureus]
IC50: 0.000118 mM for (2E)-N-ethyl-N-[(1H-indol-7-yl)methyl]-3-[4-(trifluoromethyl)phenyl]prop-2-en-1-amine (pH 7.5, 37°C, recombinant His-tagged enzyme) [Staphylococcus aureus]; 0.0001318 mM for (E)-N-((1H-indol-7-yl)methyl)-N-methyl-3-(naphthalen-2-yl)-prop-2-en-1-amine (pH 7.5, 37°C, recombinant His-tagged enzyme) [Staphylococcus aureus]; 0.0001426 mM for (E)-N-((1H-indol-7-yl)methyl)-3-(4-chlorophenyl)-N-methylprop-2-en-1-amine (pH 7.5, 37°C, recombinant His-tagged enzyme) [Staphylococcus aureus]; 0.000167 mM for (E)-N-((1H-indol-7-yl)methyl)-3-(4-methoxyphenyl)-N-methylprop-2-en-1-amine (pH 7.5, 37°C, recombinant His-tagged enzyme) [Staphylococcus aureus]; 0.000199 mM for (E)-N-((1H-indol-7-yl)methyl)-N-methyl-3-(p-tolyl)prop-2-en-1-amine (pH 7.5, 37°C, recombinant His-tagged enzyme) [Staphylococcus aureus]; 0.0002796 mM for (E)-N-((1H-indol-7-yl)methyl)-3-(2,4-dichlorophenyl)-N-methylprop-2-en-1-amine (pH 7.5, 37°C, recombinant His-tagged enzyme) [Staphylococcus aureus]; 0.0003598 mM for (E)-N-(benzofuran-3-ylmethyl)-3-(2-chlorophenyl)-N-methylprop-2-en-1-amine (pH 7.5, 37°C, recombinant His-tagged enzyme) [Staphylococcus aureus]; 0.0003973 mM for (E)-N-(benzofuran-3-ylmethyl)-3-cyclopentyl-N-methylprop-2-en-1-amine (pH 7.5, 37°C, recombinant His-tagged enzyme) [Staphylococcus aureus]; 0.0007 mM for (E)-N-((1H-indol-7-yl)methyl)-3-(4-(tert-butyl)phenyl)-N-methylprop-2-en-1-amine (pH 7.5, 37°C, recombinant His-tagged enzyme) [Staphylococcus aureus]; 0.0007847 mM for (E)-4-(3-(((1H-indol-7-yl)methyl)(methyl)amino)prop-1-en-1-yl)benzonitrile (pH 7.5, 37°C, recombinant His-tagged enzyme) [Staphylococcus aureus]; 0.001 mM for (2E)-N-[(1H-indol-7-yl)methyl]-3-(3-methoxyphenyl)-N-methylprop-2-en-1-amine (above, pH 7.5, 37°C, recombinant His-tagged enzyme) [Staphylococcus aureus]; 0.001 mM for (2E)-N-[(1H-indol-7-yl)methyl]-3-[4-(trifluoromethyl)phenyl]prop-2-en-1-amine (above, pH 7.5, 37°C, recombinant His-tagged enzyme) [Staphylococcus aureus]; 0.001 mM for (2E)-N-[(1H-indol-7-yl)methyl]-N-(propan-2-yl)-3-[4-(trifluoromethyl)phenyl]prop-2-en-1-amine (above, pH 7.5, 37°C, recombinant His-tagged enzyme) [Staphylococcus aureus]; 0.001 mM for (2E,4E)-5-([1,1'-biphenyl]-4-yl)-N-(benzofuran-3-ylmethyl)-N-methylpenta-2,4-dien-1-amine (above, pH 7.5, 37°C, recombinant His-tagged enzyme) [Staphylococcus aureus]; 0.001 mM for (E)-3-([1,1'-biphenyl]-4-yl)-N-(benzofuran-3-ylmethyl)-N,2-dimethylprop-2-en-1-amine (above, pH 7.5, 37°C, recombinant His-tagged enzyme) [Staphylococcus aureus]; 0.001 mM for (E)-4-([1,1'-biphenyl]-4-yl)-N-(benzofuran-3-ylmethyl)-N-methylbut-3-en-1-amine (above, pH 7.5, 37°C, recombinant His-tagged enzyme) [Staphylococcus aureus]; 0.001 mM for (E)-N-((1H-indol-7-yl)methyl)-3-(2-chlorophenyl)-N-methylprop-2-en-1-amine (above, pH 7.5, 37°C, recombinant His-tagged enzyme) [Staphylococcus aureus]; 0.001 mM for (E)-N-((1H-indol-7-yl)methyl)-3-(2-fluorophenyl)-N-methylprop-2-en-1-amine (above, pH 7.5, 37°C, recombinant His-tagged enzyme) [Staphylococcus aureus]; 0.001 mM for (E)-N-((1H-indol-7-yl)methyl)-3-(2-methoxyphenyl)-N-methylprop-2-en-1-amine (above, pH 7.5, 37°C, recombinant His-tagged enzyme) [Staphylococcus aureus]; 0.001 mM for (E)-N-((1H-indol-7-yl)methyl)-3-(3-chlorophenyl)-N-methylprop-2-en-1-amine (above, pH 7.5, 37°C, recombinant His-tagged enzyme) [Staphylococcus aureus]; 0.001 mM for (E)-N-((1H-indol-7-yl)methyl)-3-(3-fluoro-4-(trifluoromethyl)-phenyl)-N-methylprop-2-en-1-amine (above, pH 7.5, 37°C, recombinant His-tagged enzyme) [Staphylococcus aureus]; 0.001 mM for (E)-N-((1H-indol-7-yl)methyl)-3-(3-fluorophenyl)-N-methylprop-2-en-1-amine (above, pH 7.5, 37°C, recombinant His-tagged enzyme) [Staphylococcus aureus]; 0.001 mM for (E)-N-((1H-indol-7-yl)methyl)-3-(4-fluorophenyl)-N-methylprop-2-en-1-amine (above, pH 7.5, 37°C, recombinant His-tagged enzyme) [Staphylococcus aureus]; 0.001 mM for (E)-N-((1H-indol-7-yl)methyl)-3-(furan-2-yl)-N-methylprop-2-en-1-amine (above, pH 7.5, 37°C, recombinant His-tagged enzyme) [Staphylococcus aureus]
IC50: 0.001 mM for (E)-N-((1H-indol-7-yl)methyl)-3-([1,1'-biphenyl]-4-yl)-N,2-dimethylprop-2-en-1-amine (above, pH 7.5, 37°C, recombinant His-tagged enzyme) [Staphylococcus aureus]; 0.001 mM for (E)-N-((1H-indol-7-yl)methyl)-3-cyclohexyl-N-methylprop-2-en-1-amine (above, pH 7.5, 37°C, recombinant His-tagged enzyme) [Staphylococcus aureus]; 0.001 mM for (E)-N-((1H-indol-7-yl)methyl)-3-cyclopentyl-N-methylprop-2-en-1-amine (above, pH 7.5, 37°C, recombinant His-tagged enzyme) [Staphylococcus aureus]; 0.001 mM for (E)-N-((1H-indol-7-yl)methyl)-4-([1,1'-biphenyl]-4-yl)-N-methylbut-3-en-1-amine (above, pH 7.5, 37°C, recombinant His-tagged enzyme) [Staphylococcus aureus]; 0.001 mM for (E)-N-((1H-indol-7-yl)methyl)-N-methyl-3-(2-(trifluoromethyl)phenyl)prop-2-en-1-amine (above, pH 7.5, 37°C, recombinant His-tagged enzyme) [Staphylococcus aureus]; 0.001 mM for (E)-N-((1H-indol-7-yl)methyl)-N-methyl-3-(2-nitrophenyl)-prop-2-en-1-amine (above, pH 7.5, 37°C, recombinant His-tagged enzyme) [Staphylococcus aureus]; 0.001 mM for (E)-N-((1H-indol-7-yl)methyl)-N-methyl-3-(3-(trifluoromethyl)phenyl)prop-2-en-1-amine (above, pH 7.5, 37°C, recombinant His-tagged enzyme) [Staphylococcus aureus]; 0.001 mM for (E)-N-((1H-indol-7-yl)methyl)-N-methyl-3-(3-nitrophenyl)-prop-2-en-1-amine (above, pH 7.5, 37°C, recombinant His-tagged enzyme) [Staphylococcus aureus]; 0.001 mM for (E)-N-((1H-indol-7-yl)methyl)-N-methyl-3-(4-nitrophenyl)-prop-2-en-1-amine (above, pH 7.5, 37°C, recombinant His-tagged enzyme) [Staphylococcus aureus]; 0.001 mM for (E)-N-((1H-indol-7-yl)methyl)-N-methyl-3-(m-tolyl)prop-2-en-1-amine (above, pH 7.5, 37°C, recombinant His-tagged enzyme) [Staphylococcus aureus]; 0.001 mM for (E)-N-((1H-indol-7-yl)methyl)-N-methyl-3-(naphthalen-1-yl)-prop-2-en-1-amine (above, pH 7.5, 37°C, recombinant His-tagged enzyme) [Staphylococcus aureus]; 0.001 mM for (E)-N-((1H-indol-7-yl)methyl)-N-methyl-3-(o-tolyl)prop-2-en-1-amine (above, pH 7.5, 37°C, recombinant His-tagged enzyme) [Staphylococcus aureus]; 0.001 mM for (E)-N-((1H-indol-7-yl)methyl)-N-methyl-3-(thiophen-2-yl)-prop-2-en-1-amine (above, pH 7.5, 37°C, recombinant His-tagged enzyme) [Staphylococcus aureus]; 0.001 mM for (E)-N-((1H-indol-7-yl)methyl)-N-methyl-3-phenylprop-2-en-1-amine (above, pH 7.5, 37°C, recombinant His-tagged enzyme) [Staphylococcus aureus]; 0.001 mM for (E)-N-((1H-indol-7-yl)methyl)-N-methylbut-2-en-1-amine (above, pH 7.5, 37°C, recombinant His-tagged enzyme) [Staphylococcus aureus]; 0.001 mM for (E)-N-((3a,7a-dihydrobenzofuran-3-yl)methyl)-3-(4-(trifluoromethyl)phenyl)prop-2-en-1-amine (above, pH 7.5, 37°C, recombinant His-tagged enzyme) [Staphylococcus aureus]; 0.001 mM for (E)-N-((3a,7a-dihydrobenzofuran-3-yl)methyl)-N-ethyl-3-(4-(trifluoromethyl)phenyl)prop-2-en-1-amine (above, pH 7.5, 37°C, recombinant His-tagged enzyme) [Staphylococcus aureus]; 0.001 mM for (E)-N-((3a,7a-dihydrobenzofuran-3-yl)methyl)-N-isopropyl-3-(4-(trifluoromethyl)phenyl)prop-2-en-1-amine (above, pH 7.5, 37°C, recombinant His-tagged enzyme) [Staphylococcus aureus]; 0.001 mM for (E)-N-(benzofuran-3-ylmethyl)-3-(2-fluoro-4-methoxyphenyl)-N-methylprop-2-en-1-amine (above, pH 7.5, 37°C, recombinant His-tagged enzyme) [Staphylococcus aureus]; 0.001 mM for (E)-N-(benzofuran-3-ylmethyl)-3-(2-fluorophenyl)-N-methylprop-2-en-1-amine (above, pH 7.5, 37°C, recombinant His-tagged enzyme) [Staphylococcus aureus]; 0.001 mM for (E)-N-(benzofuran-3-ylmethyl)-3-(2-methoxyphenyl)-N-methylprop-2-en-1-amine (above, pH 7.5, 37°C, recombinant His-tagged enzyme) [Staphylococcus aureus]; 0.001 mM for (E)-N-(benzofuran-3-ylmethyl)-3-(3-fluoro-4-(trifluoromethyl)phenyl)-N-methylprop-2-en-1-amine (above, pH 7.5, 37°C, recombinant His-tagged enzyme) [Staphylococcus aureus]; 0.001 mM for (E)-N-(benzofuran-3-ylmethyl)-3-(3-fluoro-4-methoxyphenyl)-N-methylprop-2-en-1-amine (above, pH 7.5, 37°C, recombinant His-tagged enzyme) [Staphylococcus aureus]; 0.001 mM for (E)-N-(benzofuran-3-ylmethyl)-3-(3-methoxyphenyl)-N-methylprop-2-en-1-amine (above, pH 7.5, 37°C, recombinant His-tagged enzyme) [Staphylococcus aureus]
IC50: 0.001 mM for (E)-N-(benzofuran-3-ylmethyl)-3-(4-(tert-butyl)phenyl)-N-methylprop-2-en-1-amine (above, pH 7.5, 37°C, recombinant His-tagged enzyme) [Staphylococcus aureus]; 0.001 mM for (E)-N-(benzofuran-3-ylmethyl)-3-(4-ethoxyphenyl)-N-methylprop-2-en-1-amine (above, pH 7.5, 37°C, recombinant His-tagged enzyme) [Staphylococcus aureus]; 0.001 mM for (E)-N-(benzofuran-3-ylmethyl)-3-(furan-2-yl)-N-methylprop-2-en-1-amine (above, pH 7.5, 37°C, recombinant His-tagged enzyme) [Staphylococcus aureus]; 0.001 mM for (E)-N-(benzofuran-3-ylmethyl)-3-cyclohexyl-N-methylprop-2-en-1-amine (above, pH 7.5, 37°C, recombinant His-tagged enzyme) [Staphylococcus aureus]; 0.001 mM for (E)-N-(benzofuran-3-ylmethyl)-N-methyl-3-(2-(trifluoromethyl)phenyl)prop-2-en-1-amine (above, pH 7.5, 37°C, recombinant His-tagged enzyme) [Staphylococcus aureus]; 0.001 mM for (E)-N-(benzofuran-3-ylmethyl)-N-methyl-3-(2-nitrophenyl)-prop-2-en-1-amine (above, pH 7.5, 37°C, recombinant His-tagged enzyme) [Staphylococcus aureus]; 0.001 mM for (E)-N-(benzofuran-3-ylmethyl)-N-methyl-3-(3-(trifluoromethyl)phenyl)prop-2-en-1-amine (above, pH 7.5, 37°C, recombinant His-tagged enzyme) [Staphylococcus aureus]; 0.001 mM for (E)-N-(benzofuran-3-ylmethyl)-N-methyl-3-(3-nitrophenyl)-prop-2-en-1-amine (above, pH 7.5, 37°C, recombinant His-tagged enzyme) [Staphylococcus aureus]; 0.001 mM for (E)-N-(benzofuran-3-ylmethyl)-N-methyl-3-(m-tolyl)prop-2-en-1-amine (above, pH 7.5, 37°C, recombinant His-tagged enzyme) [Staphylococcus aureus]; 0.001 mM for (E)-N-(benzofuran-3-ylmethyl)-N-methyl-3-(naphthalen-1-yl)prop-2-en-1-amine (above, pH 7.5, 37°C, recombinant His-tagged enzyme) [Staphylococcus aureus]; 0.001 mM for (E)-N-(benzofuran-3-ylmethyl)-N-methyl-3-(o-tolyl)prop-2-en-1-amine (above, pH 7.5, 37°C, recombinant His-tagged enzyme) [Staphylococcus aureus]; 0.001 mM for (E)-N-(benzofuran-3-ylmethyl)-N-methyl-3-(thiophen-2-yl)-prop-2-en-1-amine (above, pH 7.5, 37°C, recombinant His-tagged enzyme) [Staphylococcus aureus]; 0.001 mM for (E)-N-(benzofuran-3-ylmethyl)-N-methyl-3-phenylprop-2-en-1-amine (above, pH 7.5, 37°C, recombinant His-tagged enzyme) [Staphylococcus aureus]; 0.001 mM for 3-([1,1'-biphenyl]-4-yl)-N-(benzofuran-3-ylmethyl)-N-methylprop-2-yn-1-amine (above, pH 7.5, 37°C, recombinant His-tagged enzyme) [Staphylococcus aureus]; 0.001 mM for 3-([1,1'-biphenyl]-4-yl)-N-(benzofuran-3-ylmethyl)-N-methylpropan-1-amine (above, pH 7.5, 37°C, recombinant His-tagged enzyme) [Staphylococcus aureus]; 0.001 mM for (E)-N-((1H-indol-7-yl)methyl)-3-(3-fluoro-4-methoxyphenyl)-N-methylprop-2-en-1-amine (above, pH 7.5, 37°C, recombinant His-tagged enzyme) [Staphylococcus aureus]; 0.001 mM for N-((1H-indol-7-yl)methyl)-3-([1,1'-biphenyl]-4-yl)-N-methylpropan-1-amine (above, pH 7.5, 37°C, recombinant His-tagged enzyme) [Staphylococcus aureus]
pH optimum: 7.5 (assay at, recombinant enzyme) [Staphylococcus aureus]
Temperature optimum: 37 °C (assay at, recombinant enzyme) [Staphylococcus aureus]
Cloning: recombinant expression of His-tagged enzyme [Staphylococcus aureus]
Application: drug development (the enzyme CrtN is an attractive and druggable target for fighting pigmented Staphylococcus aureus infections) [Staphylococcus aureus]; medicine (the enzyme CrtN is an attractive and druggable target for fighting pigmented Staphylococcus aureus infections) [Staphylococcus aureus]
Names used: CrtN [Staphylococcus aureus]